Uracil
Sus scrofa, Comparative Toxicogenomics Database, MeSH D014498

Effects on cell and tissue processes:
- [deoxynivalenol affects uracil metabolic process] which affects the abundance of Uracil, in Jejunum, Enterocytes, Cell Line (PMID 37257635)
